Bopindolol malonate (JAN)
KEGG drug D01794
Also called: Sandonorm (TN)

[Properties]
Formula: C23H28N2O3. C3H4O4
Exact mass: 484.221
Mol weight: 484.5415

[Efficacy]
Antihypertensive, beta-Adrenergic receptor antagonist

[Targets]
ADRB

[Pathways of the targets]
Calcium signaling pathway (hsa04020)
Neuroactive ligand-receptor interaction (hsa04080)
Adrenergic signaling in cardiomyocytes (hsa04261)

[Metabolism]
Enzyme: CYP2D6

[Interactions]
Drug interaction

[Class]
Cardiovascular agent
DG01466  Adrenergic receptor antagonist
DG01464  beta-Adrenergic receptor antagonist (Beta blocker)
Metabolizing enzyme substrate
DG01644  CYP2D6 substrate

[Classification]
Anatomical Therapeutic Chemical (ATC) classification > C CARDIOVASCULAR SYSTEM > C07 BETA BLOCKING AGENTS > C07A BETA BLOCKING AGENTS > C07AA Beta blocking agents, non-selective > C07AA17 Bopindolol
Drug groups > Cardiovascular agent > DG01466  Adrenergic receptor antagonist > DG01464  beta-Adrenergic receptor antagonist (Beta blocker) > DG00310  Bopindolol
Drug groups > Metabolizing enzyme substrate > DG01644  CYP2D6 substrate > DG00310  Bopindolol
Target-based classification of drugs > G Protein-coupled receptors > Rhodopsin family > Adrenaline > ADRB
Drug metabolizing enzymes and transporters [br08309.html] > Drug metabolizing enzymes
Prodrugs [br08324.html]

[Comment]
Propranolol derivative
Active form of prodrug: 18-502
ATC code: C07AA17
Chemical structure group: DG00310

[Cross-references]
CAS: 82857-38-3
PubChem: 7848856
ChEBI: 31298
LigandBox: D01794
NIKKAJI: J550.750B
